carotenoid cleavage

Organism: Arabidopsis thaliana
Source: AraCyc 15.0

Reactions in order:
1. all-trans-β-carotene + oxygen => all-trans-10'-apo-β-carotenal + β-ionone (EC 1.13.11.71)
   enzyme: beta-carotene 9,10-cleavage dioxygenase, encoded by AT2G44990.1; activated by methanol; Km all-trans-β-carotene 15.2 µM; evidence: experimental, PMID 15342640. Note: The Arabidopsis CCD7 catalyzes a specific asymmetric 9,10-cleavage of beta-carotene to produce beta-ionone (C13) and 10'-apo-beta-carotenal (C27). 10'-apo-beta-carotenal is further cleaved by CCD8 to yield 13'-apo-beta-carotenone (C18) and a C9 dialdehyde. Lycopene, lutein, zeaxanthin, violaxanthin or neoxanthin were not accepted as substrates by CCD7.   CCD7 and CCD8 are likely to catalyze the initial steps in the synthesis of a carotenoid-derived signal molecules regulating lateral branching. CCD7 and CCD8 mutants (max3 and max4) display a dramatic increase in lateral branching [PMID 15342640].
   enzyme: all-trans-β-carotene-9',10'-cleaving dioxygenase, encoded by AT2G44990.2; evidence: computational
2. all-trans-10'-apo-β-carotenal + oxygen => 13-apo-β-carotenone + (2E,4E,6E)-4-methylocta-2,4,6-trienedial (EC 1.13.11.70)
   enzyme: beta-apo-10'-carotenal cleavage dioxygenase, encoded by AT4G32810.1; evidence: experimental, PMID 15342640. Note: The Arabidopsis CCD7 catalyzes a specific asymmetric 9,10-cleavage of beta-carotene to produce beta-ionone (C13) and 10'-apo-beta-carotenal (C27). 10'-apo-beta-carotenal is further cleaved by CCD8 to yield 13'-apo-beta-carotenone (C18) and a C9 dialdehyde. Lycopene, lutein, zeaxanthin, violaxanthin or neoxanthin were not accepted as substrates by CCD7.   CCD7 and CCD8 are likely to catalyze the initial steps in the synthesis of a carotenoid-derived signal molecules regulating lateral branching. CCD7 and CCD8 mutants (max3 and max4) display a dramatic increase in lateral branching [PMID 15342640].
   enzyme: all-trans-β-apo-10'-carotenal 13,14-cleaving dioxygenase, encoded by AT4G32810.2; evidence: computational
3. all-trans-lycopene + 2 oxygen => 4,9-dimethyldodeca-2,4,6,8,10-pentaene-1,12-dial + 2 pseudoionone
   enzyme: carotenoid cleavage dioxygenase, encoded by CCD1 (AT3G63520.1); evidence: computational
4. all-trans-lycopene + 2 oxygen => 4,9,13-trimethyltetradeca-2,4,6,8,10,12-hexaene-1,14-dial + pseudoionone + geranial
   enzyme: carotenoid cleavage dioxygenase, encoded by CCD1 (AT3G63520.1); evidence: computational
5. all-trans-lycopene + 2 oxygen => pseudoionone + 4,8,13-trimethylhexadeca-heptaenedial + sulcatone
   enzyme: carotenoid cleavage dioxygenase, encoded by CCD1 (AT3G63520.1); evidence: computational
6. zeaxanthin + 2 oxygen => crocetin dialdehyde + 2 (3S)-3-hydroxycyclocitral (EC 1.14.99.42)
   enzyme: zeaxanthin 7,8-dioxygenase, encoded by AT4G19170.1; evidence: computational
7. all-trans-lycopene + 2 oxygen => 2 sulcatone + bixin aldehyde (EC 1.13.12)
   no enzyme is linked to this step in the database
8. violaxanthin + 2 oxygen => 2 5,6-epoxy-3-hydroxy-9-apo-β-caroten-9-one + 4,9-dimethyldodeca-2,4,6,8,10-pentaene-1,12-dial (EC 1.13.11)
   enzyme: violaxanthin dioxygenase, encoded by CCD1 (AT3G63520.1); evidence: experimental, PMID 11316814
9. zeaxanthin + 2 oxygen => 2 3-hydroxy-β-ionone + 4,9-dimethyldodeca-2,4,6,8,10-pentaene-1,12-dial (EC 1.14.99)
   enzyme: zeaxanthin dioxygenase, encoded by CCD1 (AT3G63520.1); evidence: experimental, PMID 11316814
10. lutein + 2 oxygen => 3-hydroxy-β-ionone + 3-hydroxy-9-apo-δ-caroten-9-one + 4,9-dimethyldodeca-2,4,6,8,10-pentaene-1,12-dial (EC 1.13.11)
   enzyme: lutein dioxygenase, encoded by CCD1 (AT3G63520.1); evidence: experimental, PMID 11316814
11. all-trans-β-carotene + 2 oxygen => 2 β-ionone + 4,9-dimethyldodeca-2,4,6,8,10-pentaene-1,12-dial (EC 1.13.11)
   enzyme: β-carotene dioxygenase, encoded by CCD1 (AT3G63520.1); evidence: experimental, PMID 11316814

Genes (4): CCD7, CCD8, CCD1, NCED4

Identifier: PWY-6806
Synonyms: carotenoid degradation; apocarotenoid biosynthesis
Pathway class: Metabolic Clusters; Terpenoid Degradation
Evidence: experimental
References: PMID 11316814, 19120446, 15342640

Summary:
Carotenoid cleavage dioxygenases (CCD) catalyze the oxidative cleavage of C-C double-bonds in carotenoids forming apocarotenoids [PMID 16616608, 20670614]. Apocarotenoids is a diverse class of compounds that play important physiological roles. For example, vitamin A (retinol and retinal) is required for vision in animals, abscisic acid is required for seed development in plants, and many small volatile aroma compounds such as beta-ionone give the characteristic of fruits and flowers. 

Some CCDs recognize specific carotenoid substrates, whereas others act upon a broad range of substrates. Some cleave specific double bonds while others can cleave double bonds at different positions. So far the best characterized plant CCDs include CCD1, CCD4, CCD7, CCD8, ZCD and LCD.

CCD1 and CCD4 have been isolated from a number of plant species [PMID 11316814, 19264332, 15584954, 19120446, 18611853]. They generally show promiscuity in choice of substrates. For example, the rice CCD1, like the Arabidopsis CCD1, cleaves both linear and cyclic carotenoids at the 9,10 and 9',10' positions. In addition, the rice CCD1 also cleaves 5',6' and 7',8' double bonds in combination with cleavage at the 9,10 double bond [PMID 19120446]. The Arabidopsis CCD7 catalyzes a specific asymmetric 9,10-cleavage of beta-carotene to produce beta-ionone (C13) and 10'-apo-beta-carotenal (C27) [PMID 15342640]. 10'-apo-beta-carotenal is further cleaved by CCD8 [PMID 15342640]. ZCD from Crocus sativus is a zeaxanthin-specific CCD that cleaves 7,8(7',8') double bonds [PMID 12509521]. LCD from Bixa orellana is a lycopene-specific CCD that recognizes 5,6(5',6') double bonds [PMID 12829782].

Besides CCDs, Nine-cis-epoxy-carotenoid dioxygenases (NCEDs) is another enzyme class that catalyzes the oxidative cleavage of carotenoids. They specifically cleave the 11,12(11',12') double bond of 9-cis-violaxanthin or 9-cis-neoxanthin which leads to the synthesis of abscisic acid in plants [PMID 11532178].
